# hsa-miR-22-5p
Type: microRNA
Organism: Homo sapiens
Identifier: URS0000142DC3_9606

Curated causal relations that act on it:
diallyl disulfide (chemical) increases the expression of hsa-miR-22-5p (microRNA) by post transcriptional regulation.
  Evidence (PMID 23851184; Homo sapiens, MGC-803 cell): The results indicated that DADS can suppress gastric cell proliferation and induce apoptosis through up-regulation of miR-22 and miR-200b expression.